# Flt1+Kdr
Organism: Mus musculus

Ligands in cell-cell communication lists:
- Vegfa (Vascular endothelial growth factor A, long form): listed by CellChatDB v2, LIANA mouse consensus; VEGF signalling; secreted signaling; PMID 16633338
- Pgf (Placenta growth factor): listed by LIANA mouse consensus
- Vegfb (Vascular endothelial growth factor B): listed by LIANA mouse consensus